anagliptin
Homo sapiens, Comparative Toxicogenomics Database, MeSH C583175

Anagliptin results in decreased activity of protein:
- DPP4 (PMID 31586451)

Interactions in context:
- anagliptin inhibits the reaction [Hydrogen Peroxide results in increased expression of CCL2 mRNA] (PMID 31586451)
- anagliptin inhibits the reaction [Hydrogen Peroxide results in increased expression of CTSK mRNA] (PMID 31586451)
- anagliptin inhibits the reaction [Hydrogen Peroxide results in increased expression of CTSS mRNA] (PMID 31586451)
- anagliptin inhibits the reaction [Hydrogen Peroxide results in increased expression of CYBA mRNA] (PMID 31586451)
- anagliptin inhibits the reaction [Hydrogen Peroxide results in increased expression of CYBB mRNA] (PMID 31586451)
- anagliptin inhibits the reaction [Hydrogen Peroxide results in increased expression of ICAM1 mRNA] (PMID 31586451)
- anagliptin inhibits the reaction [Hydrogen Peroxide results in increased expression of MMP2 mRNA] (PMID 31586451)
- anagliptin inhibits the reaction [Hydrogen Peroxide results in increased expression of MMP9 mRNA] (PMID 31586451)
- 2-(4-morpholinyl)-8-phenyl-4H-1-benzopyran-4-one inhibits the reaction [anagliptin inhibits the reaction [Hydrogen Peroxide results in decreased expression of NOS3 protein]] (PMID 31586451)
- anagliptin inhibits the reaction [Hydrogen Peroxide results in decreased expression of NOS3 mRNA] (PMID 31586451)
- anagliptin inhibits the reaction [Hydrogen Peroxide results in decreased expression of NOS3 protein] (PMID 31586451)
- anagliptin inhibits the reaction [Hydrogen Peroxide results in increased expression of VCAM1 mRNA] (PMID 31586451)

Effects on cell and tissue processes:
- 2-(4-morpholinyl)-8-phenyl-4H-1-benzopyran-4-one inhibits the reaction [anagliptin inhibits the reaction [Hydrogen Peroxide results in decreased activation of protein kinase B activity]], in Human Umbilical Vein Endothelial Cells (PMID 31586451)
- anagliptin inhibits the reaction [Hydrogen Peroxide results in decreased activation of protein kinase B activity], in Human Umbilical Vein Endothelial Cells (PMID 31586451)
- anagliptin results in decreased cellular response to hydrogen peroxide, in Human Umbilical Vein Endothelial Cells (PMID 31586451)
- [anagliptin results in decreased cellular response to hydrogen peroxide] which results in decreased expression of CDKN1A protein, in Human Umbilical Vein Endothelial Cells (PMID 31586451)
- [anagliptin results in decreased cellular response to hydrogen peroxide] which results in decreased expression of CDKN2A protein, in Human Umbilical Vein Endothelial Cells (PMID 31586451)
